BirA regulon
Oceanobacillus iheyensis HTE831, RegPrecise 3

Biological process: Biotin biosynthesis
Effector: Biotin
Regulator family: BirA
Regulator locus tag: OB1764
Regulog: BirA - Bacillales
Regulator type: Transcription factor
Regulation mode: repressor
Size: 2 genes in 2 operons
Method: comparative genomics reconstruction; positions are relative to the first gene's start codon

Regulated operons:
Operon bioY1
  Site: TTGTCAAC-(15)-GTTGACAA at -81 (score 8.6)
  bioY1 (OB2346): Substrate-specific component BioY of biotin ECF transporter
Operon bioY2
  Site: TTGTAAAC-(15)-GTTGACAA at -81 (score 8.6)
  bioY2 (OB1717): Substrate-specific component BioY of biotin ECF transporter
